# brain-derived neurotrophic factor
KEGG ortholog K04355
Symbol: BDNF

Pathways:
MAPK signaling pathway (map04010)
Ras signaling pathway (map04014)
cAMP signaling pathway (map04024)
PI3K-Akt signaling pathway (map04151)
Neurotrophin signaling pathway (map04722)
Huntington disease (map05016)
Pathways of neurodegeneration - multiple diseases (map05022)
Cocaine addiction (map05030)
Alcoholism (map05034)

Functional classification:
KEGG Orthology (KO) > Brite Hierarchies > Protein families: signaling and cellular processes > Cytokines and neuropeptides
Cytokines and neuropeptides > Cytokines > Growth factors (RTK binding)

Genes in model organisms:
Homo sapiens (human): BDNF
Mus musculus (house mouse): Bdnf
Rattus norvegicus (rat): Bdnf
Danio rerio (zebrafish): bdnf

References:
Jones KR and Reichardt LF. Molecular cloning of a human gene that is a member of the nerve growth factor family. Proc Natl Acad Sci U S A 87:8060-4 (1990) PMID:2236018
Waterhouse EG and Xu B. New insights into the role of brain-derived neurotrophic factor in synaptic plasticity. Mol Cell Neurosci 42:81-9 (2009) doi:10.1016/j.mcn.2009.06.009
Zuccato C and Cattaneo E. Brain-derived neurotrophic factor in neurodegenerative diseases. Nat Rev Neurol 5:311-22 (2009) doi:10.1038/nrneurol.2009.54
